A mathematical model


Species
- AT2R: symbol species_0; initial 0; UniProt P50052 AGTR2
- Lung injury: symbol species_1; initial 0
- ACE2: symbol species_2; initial 0; UniProt Q9BYF1 ACE2
- ACE: symbol species_3; initial 0; UniProt A0A0A0MSN4
- Angiotensin II: symbol species_4; initial 0; CHEBI:2719
- SARS-CoV-2 spike: symbol species_5; initial 0; UniProt P0DTC2 S
- AT1R: symbol species_6; initial 0; UniProt P30556 AGTR1

Reactions
1. ide171a636: ACE2 => Angiotensin II
2. idbca35504 (biochemical reaction): Angiotensin II => AT1R
3. idc7eb7b47 (biochemical reaction): AT1R => Lung injury
4. id6c434c1e: AT2R => Lung injury
5. id5f17221c (biochemical reaction): Angiotensin II => AT2R
6. idc652beda: SARS-CoV-2 spike => ACE2
7. id2567d541 (biochemical reaction): ACE => Angiotensin II

This is WP4799 (SBML model, repository wikipathways/SARS-CoV-2-WikiPathways).

Publication: PMID 16007097

Schematic diagram of the renin-angiotensin system in acute lung failure and proposed SARS-CoV action. The renin-angiotensin system has a crucial role in severe acute lung injury and the SARS-CoV receptor ACE2 has a protective role in acute lung failure. Because ACE2 is a crucial SARS-CoV receptor, SARS-CoV Spike protein binding to ACE2 downmodulates ACE2 expression, and loss of ACE2 expression results in severe acute respiratory failure. The AT1R is the crucial receptor that mediates AngII-induced vascular permeability and severe acute lung injury. SARS-CoV Spike–mediated lung failure can be rescued by inhibition of AT1R. This research was done in in vivo mice cells.